Curated chemical-gene interactions, Comparative Toxicogenomics Database
Organism: Larus argentatus

The compound binds to protein:
- ALB (PMID 20039755)
- TTR (PMID 19033396)

Interactions in context:
- 2,2',3,4',5,5',6-heptachlorobiphenyl analog inhibits the reaction [the compound binds to ALB protein] (PMID 20039755)
- 2,2',4,5'-tetrabromodiphenyl ether analog inhibits the reaction [the compound binds to ALB protein] (PMID 20039755)
- 2,2',3,4',5,5',6-heptachlorobiphenyl analog inhibits the reaction [the compound binds to TTR protein] (PMID 20039755)
- [2,2',4,4'-tetrabromodiphenyl ether analog binds to TTR protein] inhibits the reaction [the compound binds to TTR protein] (PMID 19033396)
- [2,2',4,4'-tetrabromodiphenyl ether binds to TTR protein] inhibits the reaction [the compound binds to TTR protein] (PMID 19033396)
- 2,2',4,5'-tetrabromodiphenyl ether analog inhibits the reaction [the compound binds to TTR protein] (PMID 20039755)
- [Polychlorinated Biphenyls binds to TTR protein] inhibits the reaction [the compound binds to TTR protein] (PMID 19033396)

Compound: Thyroxine (MeSH D013974)
